Curated chemical-gene interactions, Comparative Toxicogenomics Database
Organism: Bos taurus

The compound results in decreased expression of protein:
- PRL (PMID 14656204)

The compound results in increased expression of protein:
- PRLR (PMID 14656204)

Compound: Bromocriptine (MeSH D001971)
